SEC24B (SEC24 family, member B (S. cerevisiae))
Signalling relations curated in SPIKE. Organism: Homo sapiens.

- Interacts with: PLCG1 [PMID 17474147]; SEC23A (Y2H) [PMID 17145710]